MNXR147673: (S)-limonene,[reduced NADPH---hemoprotein reductase]:oxygen oxidoreductase (3-hydroxylating)

Reaction: (4S)-limonene + [Reduced NADPH---hemoprotein reductase] + O2 = (1S,6R)-isopiperitenol + [Oxidized NADPH---hemoprotein reductase] + H2O
Not balanced or not checked.
Compounds:
- (4S)-limonene (MNXM1372148; chebi:15383), C10H16, charge 0, SMILES C=C(C)[C@@H]1CC=C(C)CC1
- [Reduced NADPH---hemoprotein reductase] (MNXM728239; keggC:C03024)
- O2 (MNXM735438; chebi:15379), O2, charge 0, SMILES O=O
- (1S,6R)-isopiperitenol (MNXM2038; chebi:15406), C10H16O, charge 0, SMILES C=C(C)[C@H]1CCC(C)=C[C@@H]1O
- [Oxidized NADPH---hemoprotein reductase] (MNXM729103; keggC:C03161)
- H2O (WATER; mnx:WATER), H2O, charge 0, SMILES [H]O[H]
EC numbers: 1.14.14.99 ((S)-limonene 3-monooxygenase)

The same reaction in each source database:
- KEGG R02469 ((S)-limonene,[reduced NADPH---hemoprotein reductase]:oxygen oxidoreductase (3-hydroxylating)): (S)-Limonene + [Reduced NADPH---hemoprotein reductase] + Oxygen <=> (-)-trans-Isopiperitenol + [Oxidized NADPH---hemoprotein reductase] + H2O
